Organism: Candida albicans (Yeast)

Sub-pathway: (S)-malate from isocitrate
Step 1 of 2: Isocitrate lyase, gene ICL1, UniProt Q9P8Q7, EC 4.1.3.1, 4.1.3.30
  D-threo-isocitrate = glyoxylate + succinate [RHEA:13245]
  (2S,3R)-3-hydroxybutane-1,2,3-tricarboxylate = pyruvate + succinate [RHEA:16809]
  Cofactors: Mg(2+)
  Location: Glyoxysome
  Function: Catalyzes the formation of succinate and glyoxylate from isocitrate, a key step of the glyoxylate cycle, which operates as an anaplerotic route for replenishing the tricarboxylic acid cycle. Required for growth on ethanol or acetate, but dispensable when fermentable carbon sources are available. Also acts on 2-methylisocitrate.

Pathway: glyoxylate cycle (carbohydrate metabolism) in Candida albicans (Yeast).
